Organism: Rattus norvegicus
Specific function: Gustducin-coupled cycloheximide receptor implicated in the perception of bitter compounds in the oral cavity and the gastrointestinal tract. Signals through PLCB2 and the calcium-regulated cation channel TRPM5.
Domains: TAS2R (PF05296)

## Pathways
Taste transduction (map04742)

## Associated metabolites
Cycloheximide

## Gene Ontology
Biological process: detection of chemical stimulus involved in sensory perception of bitter taste
Cellular component: integral to membrane
Molecular function: taste receptor activity; G protein-coupled receptor activity

## References
PMID 10761934, PMID 10761935, PMID 12139982, PMID 11696554, PMID 12581520, PMID 12379855, PMID 11854532

Protein: Taste receptor type 2 member 105 (gene TAS2R105, UniProt Q9JKT5, HMDBP12804); also called T2R105, Taste receptor type 2 member 9, T2R9